A biosynthetic gene cluster
Organism: Aspergillus terreus NIH2624 (NCBI taxon 341663)
Biosynthetic class: PKS
Locus: CH476605.1, positions 1290054-1314979. Evidence linking the locus to the compound: Knock-out studies; Gene expression correlated with compound production
Annotation: completeness unknown, quality questionable.

Genes, in cluster order
ATEG_08449 (EAU31622.1; 486 aa, - strand): conserved hypothetical protein. predicted role: biosynthetic, additional
ATEG_08450 (EAU31623.1; 320 aa, - strand): conserved hypothetical protein. predicted role: biosynthetic, additional
ATEG_08451 (EAU31624.1; 1771 aa, + strand): hypothetical protein. predicted role: biosynthetic; domain order SAT - PKS_KS(Iterative-KS) - PKS_AT - PT - ACP
ATEG_08452 (EAU31625.1; 389 aa, + strand): predicted protein. predicted role: biosynthetic, additional
ATEG_08453 (EAU31626.1; 229 aa, + strand): predicted protein
ATEG_08454 (EAU31627.1; 226 aa, - strand): hypothetical protein. predicted role: biosynthetic, additional; domains GST_N_3, GST_C
ATEG_08455 (EAU31628.1; 148 aa, - strand): conserved hypothetical protein
ATEG_08456 (EAU31629.1; 320 aa, - strand): predicted protein. predicted role: biosynthetic, additional
ATEG_08457 (EAU31630.1; 313 aa, + strand): conserved hypothetical protein
ATEG_08458 (EAU31631.1; 605 aa, + strand): predicted protein
ATEG_08459 (EAU31632.1; 446 aa, + strand): predicted protein
ATEG_08460 (EAU31633.1; 500 aa, + strand): conserved hypothetical protein. predicted role: biosynthetic, additional; domains Trp_halogenase

References: PMID 24009710, doi:10.1371/journal.pone.0072871

This cluster makes geodin (MIBiG BGC0002592).

Compounds
geodin: SMILES CC1=C(C2=C(C(=C1Cl)O)C(=O)C3(O2)C(=CC(=O)C=C3OC)C(=O)OC)Cl; database ids npatlas:NPA017530